Organism: Arabidopsis thaliana
Source: PlantGSEA

Genes (18):
AT1G07450, AT2G29150, AT2G29260, AT2G29290, AT2G29300, AT2G29310, AT2G29320, AT2G29340, AT2G29360, AT2G29370, AT2G30670, AT2G42490, AT5G06060, PAL1, PAL2, PAL3, PAL4, TRI

Tropane, piperidine and pyridine alkaloid biosynthesis

Gene set: KEGG_TROPANE_PIPERIDINE_AND_PYRIDINE_ALKALOID_BIOSYNTHESIS
NA
Authors: Liming Lai and Xijin Ge
Collection: KEGG
